Ortholog: YggT family protein
KEGG ortholog K02221
Symbol: yggT

[Functional classification]
  KEGG Orthology (KO) > Brite Hierarchies > Protein families: signaling and cellular processes > Secretion system
  Secretion system > Type II secretion system > Type IVa pilus homolog protein

[Genes in model organisms]
  Arabidopsis thaliana (thale cress): YLMG2
  Escherichia coli K-12 MG1655: yggT
  Bacillus subtilis subsp. subtilis 168: ylmG
  Oryza sativa japonica (Japanese rice): 4331815
  Mycobacterium tuberculosis H37Rv: Rv2146c
  Pseudomonas aeruginosa PAO1: PA0392
  Synechocystis sp. PCC 6803: ssl0353, ycf19

[Cross-references]
  COG: COG0762
